tbxas1, thromboxane A synthase 1 (platelet) (Danio rerio)
=========================================================

Lipid-related gene in the LIPID MAPS Proteome Database (LMP012246). Gene ID 792041. UniProt Q6TGT4.

Synonyms: wu:fk19d08; zgc:136708
GO function: heme binding (IEA); iron ion binding (IEA); monooxygenase activity (IEA); oxidoreductase activity, acting on paired donors, with incorporation or reduction of molecular oxygen (IEA)
Domains: Cytochrome P450; Cytochrome P450, E-class, group I; Cytochrome P450, conserved site